Reaction: adenosine 3',5'-bisphosphate (MNXM1103458) + Dermatan-NAcGal-46-disulfates (MNXM726669) = 3'-phosphoadenylyl sulfate (MNXM1104555) + Dermatan-NAcGal-4-sulfates (MNXM736606)
Not balanced or not checked.

The same reaction in each source database:
- ModelSEED: 3-phosphoadenylylsulfate + Dermatan-NAcGal-4-sulfates = Adenosine 3-5-bisphosphate + H+ + Dermatan-NAcGal-46-disulfates

Names: N-acetylgalactosamine 4-sulfate 6-O-sulfotransferase; 3'-phosphoadenylyl-sulfate:[dermatan]-4-O-sulfo-N-acetyl-D-galactosamine 6-O-sulfotransferase; CHST15 (gene name); GalNAc4S-6ST; RXN-7953.c; RXN-7953.g
EC numbers: 2.8.2.33 (N-acetylgalactosamine 4-sulfate 6-O-sulfotransferase)
Source identifiers: ModelSEED rxn24528, ModelSEED rxn24529
MetaNetX MNXR177041
